Collagen type XXVIII trimer
Organism: Homo sapiens
Complex Portal accession: CPX-1769
Also called: Type XXVIII collagen
Assembly: Homotrimer

Mediates both heterotypic and homotypic cell adhesion.

Properties: Triple-helices consisting of about 1000 amino acids per chain forming a coiled coil structure. Each polypeptide forms a left-handed helix in which every third residue, glycine, comes into the centre of the superhelix.

Gene Ontology: extracellular matrix structural constituent (GO:0005201); collagen type XXVIII trimer (GO:1990326)

Components:
COL28A1 (Collagen alpha-1(XXVIII) chain, UniProt Q2UY09), 3 copies

Evidence: biological system reconstruction evidence based on inference from background scientific knowledge used in manual assertion (ECO:0005547)
References: PMID 1916105, PMID 17876790, PMID 21963851, PMID 29853175